Organism: Homo sapiens

Complexes listed under this subunit:
1. Prune-Gelsolin complex: GSN, [this subunit] [CORUM, Compleat; PMID 17103319]

Subunit: PRUNE1